# rno-miR-350

Organism: Rattus norvegicus
Source: miRTarBase
Content: experimentally tested microRNA to target interactions; genes are those of the organism named

Repressed targets with strong evidence (2):
- Mapk8 (mitogen-activated protein kinase 8): Luciferase reporter assay, Western blot; PMID 23000971
- Mapk14 (mitogen activated protein kinase 14): Luciferase reporter assay, Western blot; PMID 23000971
